Data on one enzyme class from the literature (BRENDA) (part 6 of 12)
Natural substrates and products in Saccharomyces cerevisiae: microsomal electron transport system composed of cytochrome b5, cytochrome P450, NADH-cytochrome b5 reductase and NADPH-cytochrome c reductase [Kubota 1977, Yoshida 1974, Yoshida 1977]; involved in the sterol biosynthesis pathways [Venkateswarlu 1998]; 2 ferricytochrome P450 + NADPH -> 2 ferrocytochrome P450 + NADP+ + H+ [Ivanov 2010]
Substrates and products in Saccharomyces cerevisiae: 2 ferricytochrome c + NADPH -> 2 ferrocytochrome c + NADP+ + H+ (additional electron acceptor: ferricyanide) [Benveniste 1989, Kubota 1977, Yoshida 1974]; 2 ferricytochrome c + NADPH -> 2 ferrocytochrome c + NADP+ + H+ (additional electron acceptor: 2,6-dichlorophenolindophenol) [Benveniste 1989, Tryon 1979, Kubota 1977, Yoshida 1974]; 2 ferricytochrome c + NADPH -> 2 ferrocytochrome c + NADP+ + H+ [Kamimura 1981, Lamb 2006]; 2 ferricytochrome c + NADPH -> 2 ferrocytochrome c + NADP+ + H+ (additional electron acceptor: menadione) [Kubota 1977]; ferricytochrome c + NADPH + H+ <=> ferrocytochrome c + NADP+ [Kubota 1977]; NADPH + O2 -> NADP+ + O2- (slow reaction, presence of menadione, or duroquinone, or vitamin K3 essential; product: superoxide anion) [Kubota 1977]; 2 ferricytochrome c + NADPH -> 2 ferrocytochrome c + NADP+ + H+ (additional electron acceptor: cytochrome P450) [Yoshida 1974, Yoshida 1977]; 2 oxidized cytochrome c + NADPH + H+ -> 2 reduced cytochrome c + NADP+ [Aigrain 2009b]
Cofactors in Saccharomyces cerevisiae: NADPH [Benveniste 1989, Kubota 1977, Venkateswarlu 1998, Ivanov 2010]; FAD (1 mol per subunit) [Tryon 1979]; FMN [Tryon 1979, Aigrain 2009b]; FAD (tightly bound) [Kubota 1977]; FAD (ratio FAD : FMN 1 : 1) [Kubota 1977]; FMN (ratio FAD : FMN 1 : 1) [Kubota 1977]; FMN (loosely bound) [Kubota 1977]; FAD loosely bound [Aoyama 1978]; FMN loosely bound [Aoyama 1978]; FMN (second FMN binding site is detected at the interface of the connecting and FMN binding domains. The two FMN binding sites have different accessibilities to the bulk solvent and different amino acid environments, suggesting stabilization of different electronic structures of the reduced flavin. Since only one FMN cofactor is required for function, a hypothetical mechanism of electron transfer is discussed that proposes shuttling of a single FMN between these two sites coupled with the transition between two semiquinone forms, neutral and anionic) [Lamb 2006]; FAD [Aigrain 2009b, Ivanov 2010]; FMN (binding affinity for FMN is in the submicromolar range, 30times higher than that for FAD) [Ivanov 2010]
Activators (+) in Saccharomyces cerevisiae: nagarse (activation) [Yoshida 1974]; lanosterol (activation) [Yoshida 1977]
Inhibitors (-) in Saccharomyces cerevisiae: 5,5'-dithiobis(2-nitrobenzoate) (in absence of FAD or NADPH) [Tryon 1979]; HgCl2 (incubation with NADPH provides protection against inhibition) [Kubota 1977]; p-chloromercuribenzoate (incubation with NADPH provides protection against inhibition) [Kubota 1977]
KM in Saccharomyces cerevisiae: 0.0034 mM for cytochrome c [Kubota 1977]; 0.0324 mM for NADPH [Kubota 1977]
Specific activity in Saccharomyces cerevisiae: 0.0041 µmol/min/mg (nuclei) [Kamimura 1981]; 0.0223 µmol/min/mg (spheroplasts) [Kamimura 1981]; 150 µmol/min/mg [Tryon 1979]; 150-180 µmol/min/mg [Kubota 1977]; 0.081 µmol/min/mg [Yoshida 1974]; 24.3 µmol/min/mg (purified truncated protein) [Venkateswarlu 1998]
Function in Saccharomyces cerevisiae: metabolism (upon cryo-reduction of oxidized yeast CPR containing an equimolar ratio of both FAD and FMN, or FAD alone, neutral semiquinones are trapped at 77 K. During annealing at the elevated temperatures, unstable short-lived neutral semiquinones relax to spectroscopically distinct air-stable neutral semiquinones. This transition is independent of pH within the 6.0-10.7 range) [Davydov 2019]
Localisation in Saccharomyces cerevisiae: microsome [Benveniste 1989, Yoshida 1974]; nucleus (low activity) [Kamimura 1981]; spheroplast [Kamimura 1981]; cytosol (heterologously expressed native and truncated protein) [Venkateswarlu 1998]; microsome (heterologously expressed native and truncated protein) [Venkateswarlu 1998]
Variants in Saccharomyces cerevisiae: chimeric protein: yeast FMN (residues 44-211) and human connecting/FAD (residues 232-677) domain [Aigrain 2009b]
Subunits in Saccharomyces cerevisiae: dimer (2 * 34300-40000, SDS-PAGE, sedimentation equilibrium centrifugation after treatment with guanidine-HCl) [Tryon 1979]; monomer (1 * 72000, SDS-PAGE) [Kubota 1977]
Molecular weight in Saccharomyces cerevisiae: a weak band at the level of the Jerusalem artichoke reductase [Benveniste 1989]; 82000-85000 Da [Benveniste 1989]; 65000-68000 Da (sedimentation equilibrium centrifugation, values depending on pH) [Tryon 1979]; 70000 Da (gel filtration) [Kubota 1977]; 72000 Da (1 * 72000, SDS-PAGE) [Kubota 1977]; 82000-85000 Da (calculation from FAD content) [Kubota 1977]; 75000 Da (truncated protein) [Venkateswarlu 1998]; 78000 Da [Venkateswarlu 1998]
pH optimum in Saccharomyces cerevisiae: 7.8-8 [Kubota 1977]
Thermal stability in Saccharomyces cerevisiae: FAD and NADPH: protection against thermal inactivation [Tryon 1979]
Stability in Saccharomyces cerevisiae: FAD, FMN necessary for stabilization during purification [Kubota 1977]
Crystal structure in Saccharomyces cerevisiae: crystal structure of truncated yeast NADPH-cytochrome P450 reductase, which is functionally active toward its physiological substrate cytochrome P450 [Lamb 2006]
Cloning in Saccharomyces cerevisiae: expression in transformed strains [Venkateswarlu 1998]; to analyze the molecular interaction among CYP3A4, NADPH-cytochrome P450 oxidoreductase, and b5, several fused enzyme genes are constructed and expressed in Saccharomyces cerevisiae. The recombinant fused enzymes CYP3A4-truncated(t)-P450 reductase-t-b5 (3RB) and CYP3A4-t-b5-t-P450 reductase (3BR) in yeast microsomes shows a higher specific activity in 6beta-hydroxylation of testosterone than does the reconstitution premixes of CYP3A4, P450 reductase, and b5. The purified fused enzymes exhibit lower Km values and substantially increased Vmax values in 6beta-hydroxylation of testosterone and oxidation of nifedipine. The fused enzymes shows significantly higher activities in cytochrome c reduction than the reconstitution premixes. Although the affinity of 3RB toward cytochrome c is twice as high as that of 3BR, 3BR and 3RB show nearly the same affinity toward NADPH/NADH. In addition, the heme of the CYP3A4 moiety of 3RB is reduced preferentially and more rapidly than that of 3BR, whereas the heme of the b5 moiety of 3BR is selectively reduced compared with that of 3RB [Inui 2007]
Purification in Saccharomyces cerevisiae: column chromatography on Sephadex G-150 and DE-52 [Kubota 1977]
Renaturation in Saccharomyces cerevisiae: native or truncated protein reconstituts ergosterol biosynthesis when added to a cell-free system, as well as reconstitution of activity with purified Saccharomyces cerevisiae CYP61, sterol 22-desaturase, Candida albicans and human CYP51 [Venkateswarlu 1998]
Natural substrates and products in Sus scrofa: NADPH + ferricytochrome P450 -> ferrocytochrome P450 + NADP+ [Benveniste 1989]; microsomal heme oxygenase system composed of heme oxygenase and NADPH-cytochrome c reductase catalyzes the oxidative degradation of heme to biliverdin, essential role in the physiological heme catabolism [Yoshida 1979]
Substrates and products in Sus scrofa: 2 ferricytochrome c + NADPH -> 2 ferrocytochrome c + NADP+ + H+ (additional electron acceptor: cytochrome P450) [Kojima 1987, Masters 1975, Ichihara 1973]; 2 ferricytochrome c + NADPH -> 2 ferrocytochrome c + NADP+ + H+ (NADH less than 5% of NADPH activity) [Kojima 1987]; 2 ferricytochrome c + NADPH -> 2 ferrocytochrome c + NADP+ + H+ (additional electron acceptor: 2,6-dichlorophenolindophenol) [Benveniste 1989, Dupuy 1989]; 2 ferricytochrome c + NADPH -> 2 ferrocytochrome c + NADP+ + H+ [Kuwada 1985, Sierralta 1983, Maisterrena 1974]; ferricytochrome c + NADPH + H+ <=> ferrocytochrome c + NADP+ [Kuwada 1985, Masters 1975, Fan 1974, Iyanagi 1974]; N-demethylation of benzphetamine [Yasukochi 1976a]; 2 ferricytochrome c + NADPH -> 2 ferrocytochrome c + NADP+ + H+ (additional electron acceptor: neotetrazolium chloride) [Fan 1974, Ichihara 1973]; ferricytochrome c + NADH + H+ <=> ferrocytochrome c + NAD+ [Fan 1974, Iyanagi 1974]; omega-hydroxylation of fatty acids together with cytochrome P450 [Ichihara 1973]; 2 ferricytochrome c + NADPH -> 2 ferrocytochrome c + NADP+ + H+ (additional electron acceptor: nitroblue tetrazolium salt) [Dupuy 1989]
Cofactors in Sus scrofa: FAD (ratio FAD : FMN 1 : 1) [Kojima 1987, Kuwada 1985, Yasukochi 1976a, Masters 1975, Fan 1974, Iyanagi 1974]; FMN (ratio FAD : FMN 1 : 1) [Kojima 1987, Kuwada 1985, Yasukochi 1976a, Masters 1975, Fan 1974, Iyanagi 1974]; NADPH (NADH less than 5% of NADPH activity) [Kojima 1987]; NADPH [Benveniste 1989, Kuwada 1985, Sierralta 1983, Ichihara 1973]
Inhibitors (-) in Sus scrofa: NADP+ [Benveniste 1989]; NADP+ (competitive inhibition) [Fan 1974]; Lubrol WX [Maisterrena 1974]
KM in Sus scrofa: 0.0036 mM for NADPH [Kojima 1987]; 0.022 mM for NADPH [Kuwada 1985]; 0.057 mM for ferricytochrome c [Kuwada 1985]; 0.0046 mM for NADPH [Fan 1974]; 0.01 mM for ferricytochrome c [Fan 1974]; 24 mM for NADH [Fan 1974]; 0.0033 mM for NADPH (kidney) [Iyanagi 1974]; 0.0047 mM for NADPH (spleen) [Iyanagi 1974]; 0.006 mM for cytochrome c (spleen) [Iyanagi 1974]; 0.0095 mM for cytochrome c (kidney) [Iyanagi 1974]; 40 mM for NADH (kidney) [Iyanagi 1974]; 50 mM for NADH (spleen) [Iyanagi 1974]
kcat in Sus scrofa: 20.8-22.5 s-1 for ferricytochrome c [Masters 1975]; 20.5 s-1 for ferricytochrome c [Fan 1974]
Specific activity in Sus scrofa: 15.2 µmol/min/mg (polymorphonuclear leukocytes) [Kojima 1987]; 17.1 µmol/min/mg (liver) [Kojima 1987]; 26.1 µmol/min/mg [Kuwada 1985]; 5.5 µmol/min/mg (preparative polyacrylamide disc gel electrophoresis) [Ichihara 1973]; 0.0196 µmol/min/mg (mitochondria) [Maisterrena 1974]; 0.0204 µmol/min/mg (inner membrane plus matrix) [Maisterrena 1974]; 0.0224 µmol/min/mg (inner membrane) [Maisterrena 1974]; 0.0857 µmol/min/mg (outer membrane) [Maisterrena 1974]; 0.087 µmol/min/mg (microsomes) [Maisterrena 1974]
Localisation in Sus scrofa: cytoplasm [Kojima 1987]; microsome [Benveniste 1989, Kuwada 1985, Sierralta 1983, Yasukochi 1976a, Masters 1975, Fan 1974, Iyanagi 1974, Ichihara 1973, Yoshida 1979]; plasma membrane [Dupuy 1989]
Source tissue in Sus scrofa: leukocyte (polymorphonuclear) [Kojima 1987]; liver [Kojima 1987, Benveniste 1989, Yasukochi 1976a, Masters 1975, Ichihara 1973, Masters 1967, Yoshida 1979]; testis [Kuwada 1985]; uterine endometrium [Sierralta 1983]; kidney [Fan 1974, Iyanagi 1974]; spleen [Iyanagi 1974]; heart [Maisterrena 1974]; thyroid gland [Dupuy 1989]
Subunits in Sus scrofa: x * 72000-87000, SDS-PAGE [Kojima 1987, Kuwada 1985, Yasukochi 1976a]
Molecular weight in Sus scrofa: 400000 Da (polymorphonuclear leukocytes, gel filtration) [Kojima 1987]; 70000 Da (testis, gel filtration) [Kuwada 1985]; 65000-68000 Da (gel filtration, kidney) [Fan 1974, Iyanagi 1974]; liver microsomes, gel filtration [Ichihara 1973]
pH optimum in Sus scrofa: 8-9 [Iyanagi 1974]
Thermal stability in Sus scrofa: stable in a frozen state at least for one month [Ichihara 1973]
Stability in Sus scrofa: unstable during purification [Fan 1974]
Purification in Sus scrofa: solubilization with lipase, column chromatography on Sephadex G-100 superfine, DEAE-cellulose and Sephadex G-200 superfine [Fan 1974]; chromatography in DEAE-cellulose, DEAE-Sephadex A-50 and hydroxylapatite [Ichihara 1973]
Renaturation in Sus scrofa: reconstitution of laurate omega-hydroxylation activity [Ichihara 1973]

Enzyme: EC 1.6.2.4: NADPH-hemoprotein reductase.
Names used in Homo sapiens: NADPH-cytochrome P450 reductase [Gutierrez 2003a, Munro 2003, Gutierrez 2003b, Faist 2002, Yamazaki 2004, Gan 2009, Farooq 2010, Ellis 2009, Bumpus 2010, Christensen 2011, Lehr 2015, Hu 2016, Gocek 2014]; NADPH-ferrihemoprotein reductase [Gutierrez 2003a, Munro 2003, Gutierrez 2003b, Faist 2002, Yamazaki 2004]; NADPH:ferrihemoprotein oxidoreductase [Gutierrez 2003a, Munro 2003, Gutierrez 2003b, Faist 2002, Yamazaki 2004]; NADPH-CPR [Dudka 2006]; NADP-cytochrome P-450 reductase [Dudka 2005]; P-450 reductase [Dudka 2005]; NAD(P)H cytochrome P450 reductase [Begleiter 2007]; NADPH cytochrome P450 reductase [Begleiter 2007, Kostrzewa-Nowak 2007, Hasinoff 2006, Aigrain 2009b, Gray 2010]; P450 Red [Begleiter 2007]; P450REd [Begleiter 2007]; CPR [Kostrzewa-Nowak 2007, Cheng 2006, Grunau 2007, Pandey 2010, Farooq 2010, Ellis 2009, Christensen 2011, Manoj 2010, Meints 2014, Whitelaw 2015, Mothersole 2016, Spencer 2014, Campelo 2017, Barnaba 2017]; NADPH-CYP reductase [Liu 2006, Yao 2008]; cytochrome P450 reductase [Cheng 2006, Kranendonk 2008, Grunau 2007, Brenner 2008, Gray 2010, Im 2011, Manoj 2010, Meints 2014, Whitelaw 2015, Mothersole 2016, Spencer 2014, Barnaba 2017]; CYPOR [Kranendonk 2008, Guise 2007, Iyanagi 2012, Polusani 2011, Xia 2019]; NADPH:cytochrome P450 oxidoreductase [Guise 2007]; cytochrome P450 oxidoreductase [Haiman 2007, Iijima 2009, Gomes 2009, Polusani 2011]; POR [Haiman 2007, Flueck 2008, Huang 2008, Pandey 2010, Feidt 2009, Flueck 2009, Hu 2016, Gocek 2014, Campelo 2017]; P450 oxidoreductase [Flueck 2008, Scott 2007, Dhir 2007, Huang 2008, Inaoka 2008, Flueck 2009]; NADPH P450 oxidoreductase [Flück 2007, Flueck 2009]; cytochrome P450 NADPH reductase [Martinez 2008]; P450R [Martinez 2008]; NADPH:CYP oxidoreductase [Gomes 2009]; NADPH P450 reductase [Pandey 2010]; NADPH: cytochrome P450 oxidoreductase [Feidt 2009]; P450 reductase [Bumpus 2010]; NADPH-cytochrome P450 oxidoreductase [Iyanagi 2012]; NADPH-CYP450 reductase [Lehr 2015]; NP_000932 [Campelo 2017]
Protein in Saccharomyces cerevisiae: studied in [Benveniste 1989, Kamimura 1981, Tryon 1979, Aoyama 1978, Inui 2007, Lah 2008, Ivanov 2010]; grown anaerobically [Kubota 1977]; grown anaerobically, wild type strain [Yoshida 1974, Yoshida 1977]; JL20 strain [Venkateswarlu 1998]; NCP1 (P16603) [Lamb 2006, Davydov 2019]; NCP1 (P16603) (Saccharomyces cerevisiae /Homo sapiens chimeric protein) [Aigrain 2009b]
Names used in Saccharomyces cerevisiae: NADPH-cytochrome P450 reductase [Lamb 2006, Ivanov 2010]; NADPH-cytochrome P450 oxidoreductase [Inui 2007]; P450 reductase [Inui 2007]; cytochrome P450 reductase [Lah 2008]; NADPH cytochrome P450 reductase [Aigrain 2009b]; CPR [Ivanov 2010]; NCP1 [Davydov 2019]
Protein in Sus scrofa: studied in [Kojima 1987, Benveniste 1989, Kuwada 1985, Sierralta 1983, Yasukochi 1976a, Masters 1975, Fan 1974, Iyanagi 1974, Ichihara 1973, Masters 1967, Maisterrena 1974, Yoshida 1979, Dupuy 1989]

References:
[Kojima 1987] Kojima, H.; Takahashi, K.; Sakane, F.; Koyama, J. Purification and characterization of NADPH-cytochrome c reductase from porcine polymorphonuclear leukocytes (1987), J. Biochem., 102, 1083-1088.
[Benveniste 1989] Benveniste, I.; Lesot, A.; Hasenfratz, M.; Durst, F. Immunochemical characterization of NADPH-cytochrome P-450 reductase from Jerusalem artichoke and other higher plants (1989), Biochem. J., 259, 847-853.
[Kuwada 1985] Kuwada, M.; Ohsawa, Y.; Horie, S. Purification of NADPH-cytochrome c reductase from swine testis microsomes by chromatofocusing and characterization of the purified reductase (1985), Biochim. Biophys. Acta, 830, 45-51.
[Sierralta 1983] Sierralta, W.D.; Szendro, P.I. Characterization of microsomal subfractions from porcine endometrium cells (1983), Hoppe-Seyler's Z. Physiol. Chem., 364, 1329-1335.
[Kamimura 1981] Kamimura, K.; Tsuchiya, E.; Miyakawa, T.; Fuki, S.; Hirata, A. Isolation and characterization of the nuclei from Saccharomyces cerevisiae (1981), Curr. Microbiol., 6, 175-180.
[Tryon 1979] Tryon, E.; Cress, M.C.; Hamada, M.; Kuby, S.A. Studies on NADPH-cytochrome c reductase I: Isolation and several properties of the crystalline enzyme from ale yeast (1979), Arch. Biochem. Biophys., 197, 104-118.
[Kubota 1977] Kubota, S.; Yoshida, Y.; Kumaoka, H.; Furumichi, A. Studies on the microsomal electron-transport system of anaerobically grown yeast. V. Purification and characterization of NADPH-cytochrome c reductase (1977), J. Biochem., 81, 197-205.
[Yasukochi 1976a] Yasukochi, Y.; Masters, B.S.S. Some properties of a detergent-solubilized NADPH-cytochrome c(cytochrome P-450) reductase purified by biospecific affinity chromatography (1976), J. Biol. Chem., 251, 5337-5344.
[Masters 1975] Masters, B.S.S.; Prough, R.A.; Kamin, H. Properties of the stable aerobic and anaerobic half-reduced states of NADPH-cytochrome c reductase (1975), Biochemistry, 14, 607-613.
[Fan 1974] Fan, L.L.; Masters, B.S.S. Properties of purified kidney microsomal NADPH-cytochrome c reductase (1974), Arch. Biochem. Biophys., 165, 665-671.
[Iyanagi 1974] Iyanagi, T. Some properties of kidney cortex and splenic microsomal NADPH-cytochrome c reductase (1974), FEBS Lett., 46, 51-54.
[Yoshida 1974] Yoshida, Y.; Kumaoka, H.; Sato, R. Studies on the microsomal electron-transport system of anaerobically grown yeast. I. Intracellular localization and characterization (1974), J. Biochem., 75, 1201-1210.
[Ichihara 1973] Ichihara, K.; Kusunose, E.; Kusunose, M. Some properties of NADPH-cytochrome c reductase reconstitutively active in fatty-acid omega-hydroxylation (1973), Eur. J. Biochem., 38, 463-472.
[Aoyama 1978] Aoyama, Y.; Yoshida, Y.; Kubota, S.; Kamaoka, H.; Furumichi, A. NADPH-cytochrome P-450 reductase of yeast microsomes (1978), Arch. Biochem. Biophys., 185, 362-369.
[Masters 1967] Masters, B.S.S.; Williams, C.H.; Kamin, H. Preparation and properties of microsomal TPNH-cytochrome c reductase from pig liver (1967), Methods Enzymol., 10, 565-573.
[Maisterrena 1974] Maisterrena, B.; Comte, J.; Gautheron, D.C. Purification of pig heart mitochondrial membranes, enzymatic and morphological characterization as compared to microsomes (1974), Biochim. Biophys. Acta, 367, 115-126.
[Yoshida 1977] Yoshida, Y.; Aoyama, Y.; Kumaoka, H.; Kubota, S. A highly purified preparation of cytochrome P-450 from microsomes of anaerobically grown yeast (1977), Biochem. Biophys. Res. Commun., 78, 1005-1010.
[Yoshida 1979] Yoshida, T.; Kikuchi, G. Purification and properties of heme oxygenase from rat liver microsomes (1979), J. Biol. Chem., 254, 4487-4491.
[Dupuy 1989] Dupuy, C.; Kaniewski, J.; Deme, D.; Pommier, J.; Virion, A. NADPH-dependent H2O2 generation catalyzed by thyroid plasma membranes (1989), Eur. J. Biochem., 185, 597-603.
[Venkateswarlu 1998] Venkateswarlu, K.; Lamb, D.C.; Kelly, D.E.; Manning, N.J.; Kelly, S.L. The N-terminal membrane domain of yeast NADPH-cytochrome P450 (CYP) oxidoreductase is not required for catalytic activity in steril biosynthesis or in reconstitution of CYP activity (1998), J. Biol. Chem., 273, 4492-4496.
[Gutierrez 2003a] Gutierrez, A.; Grunau, A.; Paine, M.; Munro, A.W.; Wolf, C.R.; Roberts, G.C.; Scrutton, N.S. Electron transfer in human cytochrome P450 reductase (2003), Biochem. Soc. Trans., 31, 497-501.
[Munro 2003] Munro, A.W.; Noble, M.A.; Robledo, L.; Daff, S.N.; Chapman, S.K. Determination of the redox properties of human NADPH-cytochrome P450 reductase (2003), Biochemistry, 40, 1956-1963.
[Gutierrez 2003b] Gutierrez, A.; Munro, A.W.; Grunau, A.; Wolf, C.R.; Scrutton, N.S.; Roberts, G.C. Interflavin electron transfer in human cytochrome P450 reductase is enhanced by coenzyme binding. Relaxation kinetic studies with coenzyme analogues (2003), Eur. J. Biochem., 270, 2612-2621.
[Faist 2002] Faist, V.; Lindenmeier, M.; Geisler, C.; Erbersdobler, H.F.; Hofmann, T. Influence of molecular weight fractions isolated from roasted malt on the enzyme activities of NADPH-cytochrome c-reductase and glutathione-S-transferase in Caco-2 cells (2002), J. Agric. Food Chem., 50, 602-606.
[Yamazaki 2004] Yamazaki, Y.; Fujita, K.; Nakayama, K.; Suzuki, A.; Nakamura, K.; Yamazaki, H.; Kamataki, T. Establishment of ten strains of genetically engineered Salmonella typhimurium TA1538 each co-expressing a form of human cytochrome P450 with NADPH-cytochrome P450 reductase sensitive to various promutagens (2004), Mutat. Res., 562, 151-162.
[Dudka 2006] Dudka, J. Decrease in NADPH-cytochrome P450 reductase activity of the human heart, liver and lungs in the presence of alpha-lipoic acid (2006), Ann. Nutr. Metab., 50, 121-125.
[Dudka 2005] Dudka, J.; Jodynis-Liebert, J.; Korobowicz, E.; Burdan, F.; Korobowicz, A.; Szumilo, J.; Tokarska, E.; Klepacz, R.; Murias, M. Activity of NADPH-cytochrome P-450 reductase of the human heart, liver and lungs in the presence of (-)-epigallocatechin gallate, quercetin and resveratrol: an in vitro study (2005), Basic Clin. Pharmacol. Toxicol., 97, 74-79.
[Begleiter 2007] Begleiter, A.; Leith, M.K.; Patel, D.; Hasinoff, B.B. Role of NADPH cytochrome P450 reductase in activation of RH1 (2007), Cancer Chemother. Pharmacol., 60, 713-723.
[Kostrzewa-Nowak 2007] Kostrzewa-Nowak, D.; Paine, M.J.; Korytowska, A.; Serwatka, K.; Piotrowska, S.; Wolf, C.R.; Tarasiuk, J. Bioreductive activation of mitoxantrone by NADPH cytochrome P450 reductase. Implications for increasing its ability to inhibit the growth of sensitive and multidrug resistant leukaemia HL60 cells (2007), Cancer Lett., 245, 252-262.
[Hasinoff 2006] Hasinoff, B.B.; Begleiter, A. The reductive activation of the antitumor drug RH1 to its semiquinone free radical by NADPH cytochrome P450 reductase and by HCT116 human colon cancer cells (2006), Free Radic. Res., 40, 974-978.
[Liu 2006] Liu, K.H.; Kim, M.J.; Jeon, B.H.; Shon, J.H.; Cha, I.J.; Cho, K.H.; Lee, S.S.; Shin, J.G. Inhibition of human cytochrome P450 isoforms and NADPH-CYP reductase in vitro by 15 herbal medicines, including Epimedii herba (2006), J. Clin. Pharm. Ther., 31, 83-91.
[Cheng 2006] Cheng, J.; Wan, D.F.; Gu, J.R.; Gong, Y.; Yang, S.L.; Hao, D.C.; Yang, L. Establishment of a yeast system that stably expresses human cytochrome P450 reductase: application for the study of drug metabolism of cytochrome P450s in vitro (2006), Protein Expr. Purif., 47, 467-476.
[Lamb 2006] Lamb, D.C.; Kim, Y.; Yermalitskaya, L.V.; Yermalitsky, V.N.; Lepesheva, G.I.; Kelly, S.L.; Waterman, M.R.; Podust, L.M. A second FMN binding site in yeast NADPH-cytochrome P450 reductase suggests a mechanism of electron transfer by diflavin reductases (2006), Structure, 14, 51-61.
[Kranendonk 2008] Kranendonk, M.; Marohnic, C.C.; Panda, S.P.; Duarte, M.P.; Oliveira, J.S.; Masters, B.S.; Rueff, J. Impairment of human CYP1A2-mediated xenobiotic metabolism by Antley-Bixler syndrome variants of cytochrome P450 oxidoreductase (2008), Arch. Biochem. Biophys., 475, 93-99.
[Guise 2007] Guise, C.P.; Wang, A.T.; Theil, A.; Bridewell, D.J.; Wilson, W.R.; Patterson, A.V. Identification of human reductases that activate the dinitrobenzamide mustard prodrug PR-104A: a role for NADPH:cytochrome P450 oxidoreductase under hypoxia (2007), Biochem. Pharmacol., 74, 810-820.
[Inui 2007] Inui, H.; Maeda, A.; Ohkawa, H. Molecular characterization of specifically active recombinant fused enzymes consisting of CYP3A4, NADPH-cytochrome P450 oxidoreductase, and cytochrome b5 (2007), Biochemistry, 46, 10213-10221.
[Grunau 2007] Grunau, A.; Geraki, K.; Grossmann, J.G.; Gutierrez, A. Conformational dynamics and the energetics of protein-ligand interactions: role of interdomain loop in human cytochrome P450 reductase (2007), Biochemistry, 46, 8244-8255.
[Haiman 2007] Haiman, C.A.; Setiawan, V.W.; Xia, L.Y.; Le Marchand, L.; Ingles, S.A.; Ursin, G.; Press, M.F.; Bernstein, L.; John, E.M.; Henderson, B.E. A variant in the cytochrome p450 oxidoreductase gene is associated with breast cancer risk in African Americans (2007), Cancer Res., 67, 3565-3568.
[Flueck 2008] Flueck, C.E.; Pandey, A.V.; Huang, N.; Agrawal, V.; Miller, W.L. P450 oxidoreductase deficiency - a new form of congenital adrenal hyperplasia (2008), Endocr. Dev., 13, 67-81.
[Brenner 2008] Brenner, S.; Hay, S.; Munro, A.W.; Scrutton, N.S. Inter-flavin electron transfer in cytochrome P450 reductase - effects of solvent and pH identify hidden complexity in mechanism (2008), FEBS J., 275, 4540-4557.
[Yao 2008] Yao, H.T.; Chang, Y.W.; Lan, S.J.; Yeh, T.K. The inhibitory effect of tannic acid on cytochrome P450 enzymes and NADPH-CYP reductase in rat and human liver microsomes (2008), Food Chem. Toxicol., 46, 645-653.
[Flück 2007] Flück, C.E.; Nicolo, C.; Pandey, A.V. Clinical, structural and functional implications of mutations and polymorphisms in human NADPH P450 oxidoreductase (2007), Fundam. Clin. Pharmacol., 21, 399-410.
[Lah 2008] Lah, L.; Krasevec, N.; Trontelj, P.; Komel, R. High diversity and complex evolution of fungal cytochrome P450 reductase: cytochrome P450 systems (2008), Fungal Genet. Biol., 45, 446-458.
[Scott 2007] Scott, R.R.; Gomes, L.G.; Huang, N.; Van Vliet, G.; Miller, W.L. Apparent manifesting heterozygosity in P450 oxidoreductase deficiency and its effect on coexisting 21-hydroxylase deficiency (2007), J. Clin. Endocrinol. Metab., 92, 2318-2322.
[Dhir 2007] Dhir, V.; Ivison, H.E.; Krone, N.; Shackleton, C.H.; Doherty, A.J.; Stewart, P.M.; Arlt, W. Differential inhibition of CYP17A1 and CYP21A2 activities by the P450 oxidoreductase mutant A287P (2007), Mol. Endocrinol., 21, 1958-1968.
[Huang 2008] Huang, N.; Agrawal, V.; Giacomini, K.M.; Miller, W.L. Genetics of P450 oxidoreductase: sequence variation in 842 individuals of four ethnicities and activities of 15 missense mutations (2008), Proc. Natl. Acad. Sci. USA, 105, 1733-1738.
[Martinez 2008] Martinez, V.G.; Williams, K.J.; Stratford, I.J.; Clynes, M.; OConnor, R. Overexpression of cytochrome P450 NADPH reductase sensitises MDA 231 breast carcinoma cells to 5-fluorouracil: possible mechanisms involved (2008), Toxicol. In Vitro, 22, 582-588.
[Gan 2009] Gan, L.; von Moltke, L.L.; Trepanier, L.A.; Harmatz, J.S.; Greenblatt, D.J.; Court, M.H. Role of NADPH-cytochrome P450 reductase and cytochrome-b5/NADH-b5 reductase in variability of CYP3A activity in human liver microsomes (2009), Drug Metab. Dispos., 37, 90-96.
[Aigrain 2009b] Aigrain, L.; Pompon, D.; Morera, S.; Truan, G. Structure of the open conformation of a functional chimeric NADPH cytochrome P450 reductase (2009), EMBO Rep., 10, 742-747.
[Iijima 2009] Iijima, S.; Ohishi, A.; Ohzeki, T. Cytochrome P450 oxidoreductase deficiency with Antley-Bixler syndrome: steroidogenic capacities (2009), J. Pediatr. Endocrinol. Metab., 22, 469-475.
[Gomes 2009] Gomes, A.M.; Winter, S.; Klein, K.; Turpeinen, M.; Schaeffeler, E.; Schwab, M.; Zanger, U.M. Pharmacogenomics of human liver cytochrome P450 oxidoreductase: multifactorial analysis and impact on microsomal drug oxidation (2009), Pharmacogenomics, 10, 579-599.
[Inaoka 2008] Inaoka, Y.; Yazawa, T.; Mizutani, T.; Kokame, K.; Kangawa, K.; Uesaka, M.; Umezawa, A.; Miyamoto, K. Regulation of P450 oxidoreductase by gonadotropins in rat ovary and its effect on estrogen production (2008), Reprod. Biol. Endocrinol., 6, 62.
[Ivanov 2010] Ivanov, A.S.; Gnedenko, O.V.; Molnar, A.A.; Archakov, A.I.; Podust, L.M. FMN binding site of yeast NADPH-cytochrome P450 reductase exposed at the surface is highly specific (2010), ACS Chem. Biol., 5, 767-776.
[Pandey 2010] Pandey, A.V.; Flueck, C.E.; Mullis, P.E. Altered heme catabolism by heme oxygenase-1 caused by mutations in human NADPH cytochrome P450 reductase (2010), Biochem. Biophys. Res. Commun., 400, 374-378.
[Farooq 2010] Farooq, Y.; Roberts, G.C. Kinetics of electron transfer between NADPH-cytochrome P450 reductase and cytochrome P450 3A4 (2010), Biochem. J., 432, 485-493.
[Feidt 2009] Feidt, D.M.; Klein, K.; Nuessler, A.; Zanger, U.M. RNA-interference approach to study functions of NADPH: cytochrome P450 oxidoreductase in human hepatocytes (2009), Chem. Biodivers., 6, 2084-2091.
[Ellis 2009] Ellis, J.; Gutierrez, A.; Barsukov, I.L.; Huang, W.C.; Grossmann, J.G.; Roberts, G.C. Domain motion in cytochrome P450 reductase: conformational equilibria revealed by NMR and small-angle X-ray scattering (2009), J. Biol. Chem., 284, 36628-36637.
[Bumpus 2010] Bumpus, N.N.; Hollenberg, P.F. Cross-linking of human cytochrome P450 2B6 to NADPH-cytochrome P450 reductase: Identification of a potential site of interaction (2010), J. Inorg. Biochem., 104, 485-488.
[Flueck 2009] Flueck, C.E.; Mullis, P.E.; Pandey, A.V. Modeling of human P450 oxidoreductase structure by in silico mutagenesis and MD simulation (2009), Mol. Cell. Endocrinol., 313, 17-22.
[Gray 2010] Gray, J.P.; Mishin, V.; Heck, D.E.; Laskin, D.L.; Laskin, J.D. Inhibition of NADPH cytochrome P450 reductase by the model sulfur mustard vesicant 2-chloroethyl ethyl sulfide is associated with increased production of reactive oxygen species (2010), Toxicol. Appl. Pharmacol., 247, 76-82.
[Christensen 2011] Christensen, H.; Hestad, A.L.; Molden, E.; Mathiesen, L. CYP3A5-mediated metabolism of midazolam in recombinant systems is highly sensitive to NADPH-cytochrome P450 reductase activity (2011), Xenobiotica, 41, 1-5.
[Im 2011] Im, S.C.; Waskell, L. The interaction of microsomal cytochrome P450 2B4 with its redox partners, cytochrome P450 reductase and cytochrome b5 (2011), Arch. Biochem. Biophys., 507, 144-153.
[Iyanagi 2012] Iyanagi, T.; Xia, C.; Kim, J.J. NADPH-cytochrome P450 oxidoreductase: prototypic member of the diflavin reductase family (2012), Arch. Biochem. Biophys., 528, 72-89.
[Polusani 2011] Polusani, S.R.; Kar, R.; Riquelme, M.A.; Masters, B.S.; Panda, S.P. Regulation of gap junction function and Connexin 43 expression by cytochrome P450 oxidoreductase (CYPOR) (2011), Biochem. Biophys. Res. Commun., 411, 490-495.
[Manoj 2010] Manoj, K.M.; Gade, S.K.; Mathew, L. Cytochrome P450 reductase: a harbinger of diffusible reduced oxygen species (2010), PLoS ONE, 5, e13272.
[Meints 2014] Meints, C.E.; Parke, S.M.; Wolthers, K.R. Proximal FAD histidine residue influences interflavin electron transfer in cytochrome P450 reductase and methionine synthase reductase (2014), Arch. Biochem. Biophys., 547, 18-26 .
[Whitelaw 2015] Whitelaw, D.A.; Tonkin, R.; Meints, C.E.; Wolthers, K.R. Kinetic analysis of electron flux in cytochrome P450 reductases reveals differences in rate-determining steps in plant and mammalian enzymes (2015), Arch. Biochem. Biophys., 584, 107-115 .
[Mothersole 2016] Mothersole, R.G.; Meints, C.E.; Louder, A.; Wolthers, K.R. Role of active site loop in coenzyme binding and flavin reduction in cytochrome P450 reductase (2016), Arch. Biochem. Biophys., 606, 111-119 .
[Lehr 2015] Lehr, M.; Fabian, J.; Hanekamp, W. Involvement of microsomal NADPH-cytochrome P450 reductase in metabolic reduction of drug ketones (2015), Biopharm. Drug Dispos., 36, 398-404 .
[Spencer 2014] Spencer, A.L.; Bagai, I.; Becker, D.F.; Zuiderweg, E.R.; Ragsdale, S.W. Protein/protein interactions in the mammalian heme degradation pathway heme oxygenase-2, cytochrome P450 reductase, and biliverdin reductase (2014), J. Biol. Chem., 289, 29836-29858 .
[Hu 2016] Hu, L.; Lv, J.F.; Zhuo, W.; Zhang, C.M.; Zhou, H.H.; Fan, L. Effect of NADPH-cytochrome P450 reductase on all-trans-retinoic acid efficacy and cytochrome P450 26A1 expression in human myeloid leukaemia HL-60 cells (2016), J. Pharm. Pharmacol., 68, 1193-1202 .
[Gocek 2014] Gocek, E.; Marchwicka, A.; Bujko, K.; Marcinkowska, E. NADPH-cytochrome P450 reductase is regulated by all-trans retinoic acid and by 1,25-dihydroxyvitamin D3 in human acute myeloid leukemia cells (2014), PLoS ONE, 9, e91752 .
[Davydov 2019] Davydov, R.M.; Jennings, G.; Hoffman, B.M.; Podust, L.M. Short-lived neutral FMN and FAD semiquinones are transient intermediates in cryo-reduced yeast NADPH-cytochrome P450 reductase (2019), Arch. Biochem. Biophys., 673, 108080 .
[Xia 2019] Xia, C.; Shen, A.L.; Duangkaew, P.; Kotewong, R.; Rongnoparut, P.; Feix, J.; Kim, J.P. Structural and functional studies of the membrane-binding domain of NADPH-cytochrome P450 oxidoreductase (2019), Biochemistry, 58, 2408-2418 .
[Campelo 2017] Campelo, D.; Lautier, T.; Urban, P.; Esteves, F.; Bozonnet, S.; Truan, G.; Kranendonk, M. The hinge segment of human NADPH-cytochrome P450 reductase in conformational switching The critical role of ionic strength (2017), Front. Pharmacol., 8, 755 .
[Barnaba 2017] Barnaba, C.; Martinez, M.J.; Taylor, E.; Barden, A.O.; Brozik, J.A. Single-protein tracking reveals that NADPH mediates the insertion of cytochrome P450 reductase into a biomimetic of the endoplasmic reticulum (2017), J. Am. Chem. Soc., 139, 5420-5430 .